Pathway: terpenoid biosynthesis
Organism: Penicillium terrestre

Class: Secondary metabolite biosynthesis

Member: 6-methylsalicylic acid synthase, gene macA, UniProt A0A2P1DP91, EC 2.3.1.165
  3 malonyl-CoA + acetyl-CoA + NADPH + 3 H(+) => 6-methylsalicylate + 3 CO2 + NADP(+) + 4 CoA + H2O [RHEA:12240] PMID:28926261
  Function: Non-reducing polyketide synthase; part of the gene cluster that mediates the biosynthesis of macrophorins, isoprenoid epoxycyclohexenones containing cyclized drimane moieties (PubMed:28926261). The first step of the pathway is the synthesis of 6-methylsalicylic acid (6-MSA) by the polyketide synthase macA (PubMed:28926261). 6-MSA is then converted to m-cresol by the decarboxylase macB (By similarity). The cytochrome P450 monooxygenase macC then catalyzes the oxidation of m-cresol to toluquinol (By similarity). Epoxidation of toluquinol is then performed by the short chain dehydrogenase macD, with the help of macE, and a further prenylation by macG leads to 7-deacetoxyyanuthone A (By similarity). The next step is the hydroxylation of C-22 of 7-deacetoxyyanuthone A by the cytochrome P450 monooxygenase macH to yield 22-deacetylyanuthone A (By similarity). O-Mevalon transferase macI then attaches mevalon to the hydroxyl group of 22-deacetylyanuthone A to produce yanuthone E (By similarity). The terpene cyclase macJ catalyzes the cyclization of 22-deacetylyanuthone A to macrophorin A (PubMed:28926261). MacJ is also able to catalyze cyclization of yanuthone E and 7-deacetoxyyanuthone A to their corresponding macrophorins (PubMed:28926261). The macJ products can be further modified by macH and macJ, as well as by the FAD-dependent monooxygenase macF, to produce additional macrophorins, including 4'-oxomacrophorin A, 4'-oxomacrophorin D and 4'-oxomacrophorin E (PubMed:28926261).
  Evidence for the pathway: experimental (PMID:28926261)
Member: Decarboxylase macB, gene macB, UniProt A0A2P1DP90, EC 4.1.1.52
  6-methylsalicylate + H(+) => 3-methylphenol + CO2 [RHEA:23112]
  Evidence for the pathway: experimental (PMID:28926261)
Member: Cytochrome P450 monooxygenase macC, gene macC, UniProt A0A2P1DP94, EC 1.-.-.-
  Cofactors: heme
  Location: Membrane; Single-pass membrane protein
  Function: Cytochrome P450 monooxygenase; part of the gene cluster that mediates the biosynthesis of macrophorins, isoprenoid epoxycyclohexenones containing cyclized drimane moieties (PubMed:28926261). The first step of the pathway is the synthesis of 6-methylsalicylic acid (6-MSA) by the polyketide synthase macA (PubMed:28926261). 6-MSA is then converted to m-cresol by the decarboxylase macB (By similarity). The cytochrome P450 monooxygenase macC then catalyzes the oxidation of m-cresol to toluquinol (By similarity). Epoxidation of toluquinol is then performed by the short chain dehydrogenase macD, with the help of macE, and a further prenylation by macG leads to 7-deacetoxyyanuthone A (By similarity). The next step is the hydroxylation of C-22 of 7-deacetoxyyanuthone A by the cytochrome P450 monooxygenase macH to yield 22-deacetylyanuthone A (By similarity). O-Mevalon transferase macI then attaches mevalon to the hydroxyl group of 22-deacetylyanuthone A to produce yanuthone E (By similarity). The terpene cyclase macJ catalyzes the cyclization of 22-deacetylyanuthone A to macrophorin A (PubMed:28926261). MacJ is also able to catalyze cyclization of yanuthone E and 7-deacetoxyyanuthone A to their corresponding macrophorins (PubMed:28926261). The macJ products can be further modified by macH and macJ, as well as by the FAD-dependent monooxygenase macF, to produce additional macrophorins, including 4'-oxomacrophorin A, 4'-oxomacrophorin D and 4'-oxomacrophorin E (PubMed:28926261).
  Evidence for the pathway: experimental (PMID:28926261)
Member: Short chain dehydrogenase macD, gene macD, UniProt A0A2P1DP77, EC 1.1.1.-
  Function: Short chain dehydrogenase; part of the gene cluster that mediates the biosynthesis of macrophorins, isoprenoid epoxycyclohexenones containing cyclized drimane moieties (PubMed:28926261). The first step of the pathway is the synthesis of 6-methylsalicylic acid (6-MSA) by the polyketide synthase macA (PubMed:28926261). 6-MSA is then converted to m-cresol by the decarboxylase macB (By similarity). The cytochrome P450 monooxygenase macC then catalyzes the oxidation of m-cresol to toluquinol (By similarity). Epoxidation of toluquinol is then performed by the short chain dehydrogenase macD, with the help of macE, and a further prenylation by macG leads to 7-deacetoxyyanuthone A (By similarity). The next step is the hydroxylation of C-22 of 7-deacetoxyyanuthone A by the cytochrome P450 monooxygenase macH to yield 22-deacetylyanuthone A (By similarity). O-Mevalon transferase macI then attaches mevalon to the hydroxyl group of 22-deacetylyanuthone A to produce yanuthone E (By similarity). The terpene cyclase macJ catalyzes the cyclization of 22-deacetylyanuthone A to macrophorin A (PubMed:28926261). MacJ is also able to catalyze cyclization of yanuthone E and 7-deacetoxyyanuthone A to their corresponding macrophorins (PubMed:28926261). The macJ products can be further modified by macH and macJ, as well as by the FAD-dependent monooxygenase macF, to produce additional macrophorins, including 4'-oxomacrophorin A, 4'-oxomacrophorin D and 4'-oxomacrophorin E (PubMed:28926261).
  Evidence for the pathway: experimental (PMID:28926261)
Member: Oxidoreductase macE, gene macE, UniProt A0A2P1DP82, EC 1.-.-.-
  Function: Oxidoreductase; part of the gene cluster that mediates the biosynthesis of macrophorins, isoprenoid epoxycyclohexenones containing cyclized drimane moieties (PubMed:28926261). The first step of the pathway is the synthesis of 6-methylsalicylic acid (6-MSA) by the polyketide synthase macA (PubMed:28926261). 6-MSA is then converted to m-cresol by the decarboxylase macB (By similarity). The cytochrome P450 monooxygenase macC then catalyzes the oxidation of m-cresol to toluquinol (By similarity). Epoxidation of toluquinol is then performed by the short chain dehydrogenase macD, with the help of macE, and a further prenylation by macG leads to 7-deacetoxyyanuthone A (By similarity). The next step is the hydroxylation of C-22 of 7-deacetoxyyanuthone A by the cytochrome P450 monooxygenase macH to yield 22-deacetylyanuthone A (By similarity). O-Mevalon transferase macI then attaches mevalon to the hydroxyl group of 22-deacetylyanuthone A to produce yanuthone E (By similarity). The terpene cyclase macJ catalyzes the cyclization of 22-deacetylyanuthone A to macrophorin A (PubMed:28926261). MacJ is also able to catalyze cyclization of yanuthone E and 7-deacetoxyyanuthone A to their corresponding macrophorins (PubMed:28926261). The macJ products can be further modified by macH and macJ, as well as by the FAD-dependent monooxygenase macF, to produce additional macrophorins, including 4'-oxomacrophorin A, 4'-oxomacrophorin D and 4'-oxomacrophorin E (PubMed:28926261).
  Evidence for the pathway: experimental (PMID:28926261)
Member: FAD-dependent monooxygenase macF, gene macF, UniProt A0A2P1DP98, EC 1.-.-.-
  Function: FAD-dependent monooxygenase; part of the gene cluster that mediates the biosynthesis of macrophorins, isoprenoid epoxycyclohexenones containing cyclized drimane moieties (PubMed:28926261). The first step of the pathway is the synthesis of 6-methylsalicylic acid (6-MSA) by the polyketide synthase macA (PubMed:28926261). 6-MSA is then converted to m-cresol by the decarboxylase macB (By similarity). The cytochrome P450 monooxygenase macC then catalyzes the oxidation of m-cresol to toluquinol (By similarity). Epoxidation of toluquinol is then performed by the short chain dehydrogenase macD, with the help of macE, and a further prenylation by macG leads to 7-deacetoxyyanuthone A (By similarity). The next step is the hydroxylation of C-22 of 7-deacetoxyyanuthone A by the cytochrome P450 monooxygenase macH to yield 22-deacetylyanuthone A (By similarity). O-Mevalon transferase macI then attaches mevalon to the hydroxyl group of 22-deacetylyanuthone A to produce yanuthone E (By similarity). The terpene cyclase macJ catalyzes the cyclization of 22-deacetylyanuthone A to macrophorin A (PubMed:28926261). MacJ is also able to catalyze cyclization of yanuthone E and 7-deacetoxyyanuthone A to their corresponding macrophorins (PubMed:28926261). The macJ products can be further modified by macH and macJ, as well as by the FAD-dependent monooxygenase macF, to produce additional macrophorins, including 4'-oxomacrophorin A, 4'-oxomacrophorin D and 4'-oxomacrophorin E (PubMed:28926261).
  Evidence for the pathway: experimental (PMID:28926261)
Member: Polyprenyl transferase macG, gene macG, UniProt A0A2P1DP87, EC 2.5.1.-
  Cofactors: Mg(2+)
  Location: Membrane; Multi-pass membrane protein
  Function: Polyprenyl transferase; part of the gene cluster that mediates the biosynthesis of macrophorins, isoprenoid epoxycyclohexenones containing cyclized drimane moieties (PubMed:28926261). The first step of the pathway is the synthesis of 6-methylsalicylic acid (6-MSA) by the polyketide synthase macA (PubMed:28926261). 6-MSA is then converted to m-cresol by the decarboxylase macB (By similarity). The cytochrome P450 monooxygenase macC then catalyzes the oxidation of m-cresol to toluquinol (By similarity). Epoxidation of toluquinol is then performed by the short chain dehydrogenase macD, with the help of macE, and a further prenylation by macG leads to 7-deacetoxyyanuthone A (By similarity). The next step is the hydroxylation of C-22 of 7-deacetoxyyanuthone A by the cytochrome P450 monooxygenase macH to yield 22-deacetylyanuthone A (By similarity). O-Mevalon transferase macI then attaches mevalon to the hydroxyl group of 22-deacetylyanuthone A to produce yanuthone E (By similarity). The terpene cyclase macJ catalyzes the cyclization of 22-deacetylyanuthone A to macrophorin A (PubMed:28926261). MacJ is also able to catalyze cyclization of yanuthone E and 7-deacetoxyyanuthone A to their corresponding macrophorins (PubMed:28926261). The macJ products can be further modified by macH and macJ, as well as by the FAD-dependent monooxygenase macF, to produce additional macrophorins, including 4'-oxomacrophorin A, 4'-oxomacrophorin D and 4'-oxomacrophorin E (PubMed:28926261).
  Evidence for the pathway: experimental (PMID:28926261)
Member: Cytochrome P450 monooxygenase macH, gene macH, UniProt A0A2P1DPA5, EC 1.-.-.-
  Cofactors: heme
  Location: Membrane; Single-pass membrane protein
  Function: Cytochrome P450 monooxygenase; part of the gene cluster that mediates the biosynthesis of macrophorins, isoprenoid epoxycyclohexenones containing cyclized drimane moieties (PubMed:28926261). The first step of the pathway is the synthesis of 6-methylsalicylic acid (6-MSA) by the polyketide synthase macA (PubMed:28926261). 6-MSA is then converted to m-cresol by the decarboxylase macB (By similarity). The cytochrome P450 monooxygenase macC then catalyzes the oxidation of m-cresol to toluquinol (By similarity). Epoxidation of toluquinol is then performed by the short chain dehydrogenase macD, with the help of macE, and a further prenylation by macG leads to 7-deacetoxyyanuthone A (By similarity). The next step is the hydroxylation of C-22 of 7-deacetoxyyanuthone A by the cytochrome P450 monooxygenase macH to yield 22-deacetylyanuthone A (By similarity). O-Mevalon transferase macI then attaches mevalon to the hydroxyl group of 22-deacetylyanuthone A to produce yanuthone E (By similarity). The terpene cyclase macJ catalyzes the cyclization of 22-deacetylyanuthone A to macrophorin A (PubMed:28926261). MacJ is also able to catalyze cyclization of yanuthone E and 7-deacetoxyyanuthone A to their corresponding macrophorins (PubMed:28926261). The macJ products can be further modified by macH and macJ, as well as by the FAD-dependent monooxygenase macF, to produce additional macrophorins, including 4'-oxomacrophorin A, 4'-oxomacrophorin D and 4'-oxomacrophorin E (PubMed:28926261).
  Evidence for the pathway: experimental (PMID:28926261)
Member: O-Mevalon transferase macI, gene macI, UniProt A0A2P1DP75, EC 2.-.-.-
  Location: Membrane; Multi-pass membrane protein
  Function: O-Mevalon transferase; part of the gene cluster that mediates the biosynthesis of macrophorins, isoprenoid epoxycyclohexenones containing cyclized drimane moieties (PubMed:28926261). The first step of the pathway is the synthesis of 6-methylsalicylic acid (6-MSA) by the polyketide synthase macA (PubMed:28926261). 6-MSA is then converted to m-cresol by the decarboxylase macB (By similarity). The cytochrome P450 monooxygenase macC then catalyzes the oxidation of m-cresol to toluquinol (By similarity). Epoxidation of toluquinol is then performed by the short chain dehydrogenase macD, with the help of macE, and a further prenylation by macG leads to 7-deacetoxyyanuthone A (By similarity). The next step is the hydroxylation of C-22 of 7-deacetoxyyanuthone A by the cytochrome P450 monooxygenase macH to yield 22-deacetylyanuthone A (By similarity). O-Mevalon transferase macI then attaches mevalon to the hydroxyl group of 22-deacetylyanuthone A to produce yanuthone E (By similarity). The terpene cyclase macJ catalyzes the cyclization of 22-deacetylyanuthone A to macrophorin A (PubMed:28926261). MacJ is also able to catalyze cyclization of yanuthone E and 7-deacetoxyyanuthone A to their corresponding macrophorins (PubMed:28926261). The macJ products can be further modified by macH and macJ, as well as by the FAD-dependent monooxygenase macF, to produce additional macrophorins, including 4'-oxomacrophorin A, 4'-oxomacrophorin D and 4'-oxomacrophorin E (PubMed:28926261).
  Evidence for the pathway: experimental (PMID:28926261)
Member: Terpene cyclase macJ, gene macJ, UniProt A0A2P1DP74, EC 4.2.3.-
  Location: Membrane; Multi-pass membrane protein
  Function: Terpene cyclase; part of the gene cluster that mediates the biosynthesis of macrophorins, isoprenoid epoxycyclohexenones containing cyclized drimane moieties (PubMed:28926261). The first step of the pathway is the synthesis of 6-methylsalicylic acid (6-MSA) by the polyketide synthase macA (PubMed:28926261). 6-MSA is then converted to m-cresol by the decarboxylase macB (By similarity). The cytochrome P450 monooxygenase macC then catalyzes the oxidation of m-cresol to toluquinol (By similarity). Epoxidation of toluquinol is then performed by the short chain dehydrogenase macD, with the help of macE, and a further prenylation by macG leads to 7-deacetoxyyanuthone A (By similarity). The next step is the hydroxylation of C-22 of 7-deacetoxyyanuthone A by the cytochrome P450 monooxygenase macH to yield 22-deacetylyanuthone A (By similarity). O-Mevalon transferase macI then attaches mevalon to the hydroxyl group of 22-deacetylyanuthone A to produce yanuthone E (By similarity). The terpene cyclase macJ catalyzes the cyclization of 22-deacetylyanuthone A to macrophorin A (PubMed:28926261). MacJ is also able to catalyze cyclization of yanuthone E and 7-deacetoxyyanuthone A to their corresponding macrophorins (PubMed:28926261). The macJ products can be further modified by macH and macJ, as well as by the FAD-dependent monooxygenase macF, to produce additional macrophorins, including 4'-oxomacrophorin A, 4'-oxomacrophorin D and 4'-oxomacrophorin E (PubMed:28926261).
  Evidence for the pathway: experimental (PMID:28926261)
